Pathway: polypeptide chain elongation
Organism: Aedes aegypti (Yellowfever mosquito) (Culex aegypti)

Class: Protein biosynthesis

Member: Elongation factor G, mitochondrial, gene AAEL010742, UniProt Q16S14
  Location: Mitochondrion
  Function: Mitochondrial GTPase that catalyzes the GTP-dependent ribosomal translocation step during translation elongation. During this step, the ribosome changes from the pre-translocational (PRE) to the post-translocational (POST) state as the newly formed A-site-bound peptidyl-tRNA and P-site-bound deacylated tRNA move to the P and E sites, respectively. Catalyzes the coordinated movement of the two tRNA molecules, the mRNA and conformational changes in the ribosome.
  Evidence for the pathway: by sequence model
